Enzyme: inositol 1-methyltransferase
EC 2.1.1.40
Class: Transferases > Transferring one-carbon groups > Methyltransferases
Systematic name: S-adenosyl-L-methionine:1D-myo-inositol 1-O-methyltransferase
Also called: inositol D-1-methyltransferase; S-adenosylmethionine:myo-inositol 3-methyltransferase; myo-inositol 3-O-methyltransferase; inositol 3-O-methyltransferase (name based on 1L-numbering system and not 1D-numbering); S-adenosyl-L-methionine:myo-inositol 3-O-methyltransferase

Reaction
S-adenosyl-L-methionine + myo-inositol = S-adenosyl-L-homocysteine + 1D-1-O-methyl-myo-inositol

Reactions in KEGG
S-Adenosyl-L-methionine + myo-Inositol <=> S-Adenosyl-L-homocysteine + D-Bornesitol (R01188)

Substrates
S-adenosyl-L-methionine; myo-inositol

Products
S-adenosyl-L-homocysteine; 1D-1-O-methyl-myo-inositol

Pathways
Inositol phosphate metabolism (map00562)

History
EC 2.1.1.40 created 1972, modified 2002

References
Wagner I et al. [Biosynthesis of cyclitols. 23. A soluble enzyme from pea seedlings methylating myo-inositol to D-bornesitol] Hoppe Seylers Z Physiol Chem 350:1460-4 (1969) PMID:5362620
